Pathway figure: NAFLD related lipotoxicity, IR and inflammation
Paper: A vicious circle between insulin resistance and inflammation in nonalcoholic fatty liver disease. Zhonge Chen, et al. Lipids Health Dis. 2017;16:203. PMC5644081, F1

Caption: NAFLD related lipotoxicity, IR and inflammation. Legend 1: Lipotoxicity promotes inflammation and insulin resistance (IR). In turn, IR increases adipocyte lipolysis and exacerbates lipotoxicity. By binding with specific receptors, saturated fatty acids (SFAs) activate nuclear factor-kappa B (NF-κB). In IR, liver expression of NF-κB is extremely high. Receptor activator of NF-κB (RANKL) binds to its receptor (RANK) in liver and activates the NF-κB pathway. Activation of NF-κB kinase-β (IKK-β) promotes expression of pro-inflammatory cytokines, such as tumor necrosis factor-alpha (TNF-α) and interleukin 6 (IL-6). TNF-α increases adipocyte lipolysis, strengthens phosphorylation of insulin receptor substrate-1(IRS-1) and reduces AMPK activity. IL-6 activates the c-Jun N-terminal kinase (JNK) pathway and suppresses IL-1 induced secretion of insulin. TNF-α and IL-6 promote development of IR and NAFLD. Defciency of IKK-β promotes expression of anti-inflammatory cytokines, such as adiponectin. Adiponectin receptor 1 (AdipoR1) activates AMPK activity, which then suppresses DNL, increases fatty acid oxidation and promotes mitochondrial function. AdipoR2 activates peroxisome proliferator-activated receptor-alpha (PPAR-α) signaling, which exerts anti-inflammatory effects by regulating NF-κB. Adiponectin inhibits the development of IR and NAFLD
